Organisms with evidence: Dickeya chrysanthemi, Dickeya dadantii 3937, Pseudomonas syringae pv. syringae B728a
Source: MetaCyc
The source copy stores no step order; order and directions below are inferred from shared metabolites.

Reaction steps:
1. citrate + ATP + L-serine => O-citryl-L-serine + AMP + diphosphate (EC 6.3.2.-)
   enzyme: citrate:serine ligase [Dickeya dadantii], encoded by AcsD (Q93AT8); cofactors: Mg2+
2. H+ + O-citryl-L-serine => O-citryl-ethanolamine + CO2
   enzyme: O-citryl-L-serine decarboxylase, gene not recorded
3. citrate + ATP + ethanolamine => O-citryl-ethanolamine + AMP + diphosphate (EC 6.3.2.-)
   enzyme: citrate:ethanolamine ligase, gene not recorded (protein achromobactin synthetase protein D); cofactors: Mg2+
   enzyme: citrate:ethanolamine ligase [Pseudomonas syringae], encoded by acsD
4. O-citryl-ethanolamine + ATP + L-2,4-diaminobutanoate => H+ + diaminobutyryl-citryl-ethanolamine + AMP + diphosphate (EC 6.3.2.-)
   enzyme: O-citryl-ethanolamine:diaminobutyrate ligase, gene not recorded (protein achromobactin synthetase protein C); cofactors: Mg2+
   enzyme: O-citryl-ethanolamine:diaminobutyrate ligase [Pseudomonas syringae], encoded by acsC
   follows step 2
5. diaminobutyryl-citryl-ethanolamine + ATP + 2-oxoglutarate => H+ + α-ketoglutaryl-diaminobutyryl-citryl-ethanolamine + AMP + diphosphate (EC 6.3.2.-)
   enzyme: α-ketoglutaryl-diaminobutyryl-citryl-ethanolamine synthetase [Pseudomonas syringae], encoded by acsA (Q93AU0); cofactors: Mg2+
6. α-ketoglutaryl-diaminobutyryl-citryl-ethanolamine + ATP + 2-oxoglutarate => H+ + achromobactin + AMP + diphosphate (EC 6.3.2.-)
   enzyme: α-ketoglutaryl-diaminobutyryl-citryl-ethanolamine:α-ketoglutarate ligase [Pseudomonas syringae], encoded by acsA (Q93AU0); cofactors: Mg2+
7. diaminobutyryl-citryl-ethanolamine + ATP + 2-oxoglutarate => H+ + diaminobutyryl-citryl-ethanolamino-α-ketoglutarate + AMP + diphosphate (EC 6.3.2.-)
   enzyme: diaminobutyryl-citryl-ethanolamino-α-ketoglutarate synthetase [Pseudomonas syringae], encoded by acsA (Q93AU0); cofactors: Mg2+
   follows step 4
8. diaminobutyryl-citryl-ethanolamino-α-ketoglutarate + ATP + 2-oxoglutarate => H+ + achromobactin + AMP + diphosphate (EC 6.3.2.-)
   enzyme: diaminobutyryl-citryl-ethanolamino-α-ketoglutarate:α-ketoglutarate ligase [Pseudomonas syringae], encoded by acsA (Q93AU0); cofactors: Mg2+

Genes (4): AcsD, acsD, acsC, acsA

Pathway name: achromobactin biosynthesis

Identifier: PWY-6574
Pathway class: Siderophore and Metallophore Biosynthesis
Expected taxonomic range: Pseudomonadota
Key reactions: diaminobutyryl-citryl-ethanolamino-alpha-ketoglutarate:alpha-ketoglutarate ligase; alpha-ketoglutaryl-diaminobutyryl-citryl-ethanolamine:alpha-ketoglutarate ligase; diaminobutyryl-citryl-ethanolamino-alpha-ketoglutarate synthetase; alpha-ketoglutaryl-diaminobutyryl-citryl-ethanolamine synthetase
References: PMID 19400778, 19482931, 15719346, 19775248, 19138128, 15612933, 18997340, 10928541, 19182782, 17118662, 12196166

Summary:
General Background

Iron is an essential micronutrient for most microorganisms. It is a cofactor required for growth and metabolism. However, it is present in the environment as relatively insoluble ferric oxyhydroxide complexes that are not readily bioavailable. Siderophores are high-affinity ferric iron (Fe3+) chelators secreted by microorganisms as a means to access this iron. Bacterial pathogens also utilize siderophores to scavenge tightly bound iron from their hosts. Secreted siderophores solubilize and bind ferric iron. The ferric iron-siderophore complex binds to cell surface receptors and is actively transported into the cell (in [PMID 19482931] and in [PMID 19182782]). In Gram-negative bacteria, the binding protein transports the ferric-siderophore into the periplasm, where a second transporter transports it into the cytosol [PMID 12196166].

There are two general pathways for siderophore biosynthesis. One is the nonribosomal peptide synthetase (NRPS) dependent pathway that is based on the well characterized NRPS multienzyme superfamily. The other is the NRPS-independent pathway, referred to as the NIS pathway. The NIS pathway utilizes a novel superfamily of NIS synthetases that are only beginning to be characterized. Unlike NRPS pathways, NIS pathways involve individual enzymes and free intermediates. NIS synthetases catalyze the condensation of carboxylic acids with amines and alcohols. NIS synthetases are divided into three subfamilies A, B and C based on their carboxylic acid substrate specificities. Type A utilizes citrate, type B utilizes 2-oxoglutarate (α-ketoglutarate) and type C utilizes monoamide or monoester derivatives of citrate, or a monohydroxamate derivative of succinate (in [PMID 19182782]).

Genes encoding NIS synthetases have been identified in over 40 species of bacteria. These genes are associated with the production of at least eight distinct siderophores (in [PMID 19482931]). In addition to the biosynthetic pathway for achromobactin [PMID 19482931] (this pathway), the biosynthetic pathways for the siderophores staphyloferrin A and staphyloferrin B in Staphylococcus aureus have recently been elucidated [PMID 19775248, 19400778, 19138128].

About This Pathway

This pathway is a proposed NIS (NRPS-independent) pathway for biosynthesis of achromobactin, a siderophore secreted by the plant pathogens Pseudomonas syringae pv. syringae B728a and Dickeya dadantii strain 3937 (also named Erwinia chrysanthemi strain 3937 or Pectobacterium chrysanthemi strain 3937 [PMID 15612933, 18997340, 19182782]). These two organisms are evolutionarily and pathologically distinct from each other. achromobactin has a role as a virulence factor in these organisms (in [PMID 19182782]). This pathway has been studied in both Pseudomonas syringae pv. syringae B728a [PMID 19482931] and Dickeya dadantii 3937 [PMID 15612933, 19182782].

Dickeya dadantii 3937 synthesizes the siderophores chrysobactin and achromobactin in response to iron limitation. In Dickeya dadantii 3937 the genes involved in achromobactin biosynthesis have been identified [PMID 15612933]. Biochemical analysis suggested that the product of the AcsD catalyzed reaction is O-citryl-L-serine [PMID 19182782]. However, the roles of AcsE, AcsC and AcsA in Dickeya dadantii 3937 remain to be experimentally characterized. The putative pyridoxal 5'-phosphate-dependent decarboxylase product of AcsE could catalyze the formation of O-citryl-ethanolamine. AcsC was proposed to catalyze the synthesis of diaminobutyryl-citryl-ethanolamine. AcsA was proposed to catalyze the successive addition of two 2-oxoglutarate (α-ketoglutarate) moieties to produce achromobactin (in [PMID 19482931] in [PMID 19182782] and reviewed in [PMID 15719346]). It has been shown that the 2-oxoglutarate (α-ketoglutarate) moieties of achromobactin cyclize in neutral aqueous solution to form pyrrolidine rings [PMID 10928541] and in [PMID 19482931].

In Pseudomonas syringae pv. syringae B728a mutant analysis showed that this organism produces both achromobactin and a pyoverdine) siderophores under iron-limited conditions. Recombinant NIS synthetases AcsA, AcsC and AcsD from Pseudomonas syringae pv. syringae B728a were expressed in Escherichia coli, purified and kinetically characterized. A minimal achromobactin synthetase was reconstituted in vitro using these three proteins. Active achromobactin analogs could also be produced using this in vitro system [PMID 19482931].
